SBML model, repository LucaSforza/sbml2sim: Signaling by EGFR in Cancer (part 3 of 3)

Organism: Homo sapiens
Annotated as: Reactome R-HSA-1643713

The pathway "Signaling by EGFR in Cancer" shows signaling by constitutively active EGFR cancer variants in the context of "Signaling by EGFR", allowing users to compare cancer events with the wild-type EGFR events. Red lines emphasize cancer related events and physical entities, while wild-type entities and events are shaded. Please refer to "Signaling by Ligand-Responsive EGFR Variants in Cancer", "Signaling by EGFRvIII in Cancer" and "Signaling by Overexpressed Wild-Type EGFR in Cancer" for detailed pathway summations.

29. Phosphorylated SHC1 in complex with ligand-responsive p-6Y-EGFR mutants recruits GRB2:SOS1 complex: GRB2-1:SOS1 [cytosol] + Ligand-responsive p-6Y-EGFR mutants:p-Y349,350-SHC1 [plasma membrane] => Ligand responsive p-6Y-EGFR mutants:p-Y349,350-SHC1:GRB2:SOS1 [plasma membrane]
   rate = k_forcat_reaction_1225961 * species_109797 * species_1225854
   Reactome R-HSA-1225961, DOID:162, PMID 8493579, PMID 15284455
   Recruitment of GRB2:SOS1 complex by SHC1 bound to phosphorylated dimers of EGFR cancer mutants has not been directly tested, but is assumed to happen in the same way it happens with the SHC1 bound to the phosphorylated homodimer of wild-type EGFR.
30. PLC-gamma 1 binds to p-EGFRvIII mutant: PLCG1 [plasma membrane] + p-5Y-EGFRvIII mutant dimer [plasma membrane] => p-5Y-EGFRvIII:PLCG1 [plasma membrane]
   rate = k_forcat_reaction_5637792 * species_167682 * species_1248654
   Reactome R-HSA-5637792, DOID:162, PMID 17372273
   Tyrosine residue Y992 (corresponding to Y1016 when counting from the first amino acid of the EGFR precursor, prior to cleavage of the 24-amino acid signal peptide at the N-terminus), a docking site for PLC-gamma 1 (PLCG1), is phosphorylated in EGFRvIII cancer mutant and expected to recruit PLC-gamma 1 in the same way as the wild-type EGFR receptor (Grandal et al. 2007).
31. Binding of PI3K to complex of GRB2:GAB1 and p-EGFRvIII: p-5Y-EGFRvIII:GRB2:GAB1 [plasma membrane] + PIK3CA:PIK3R1 [cytosol] => p-5Y-EGFRvIII:GRB2:GAB1:PI3K [plasma membrane]
   rate = k_forcat_reaction_5637765 * species_5637694 * species_1806218
   Reactome R-HSA-5637765, DOID:162, PMID 10648629
   EGFRvIII cancer mutant is assumed to recruit the PI3K complex PIK3CA:PIK3R1 in a manner similar to wild-type EGFR (Rodrigues et al. 2000).
32. SOS-mediated nucleotide exchange of RAS (mediated by GRB2:SOS1 in complex with ligand-responsive p-6Y-EGFR mutants): p21 RAS:GDP [plasma membrane] + GTP [cytosol] => p21 RAS:GTP [plasma membrane] + GDP [cytosol]
   catalyst: Ligand-responsive p-6Y-EGFR mutants:GRB2:SOS1 [plasma membrane]
   rate = species_1225859 * 1 * k_forcat_reaction_1225951 * (speciesreference_1225951_input_109796 / k_reaction_1225951_species_109796)^1 * (speciesreference_1225951_input_29438 / k_reaction_1225951_species_29438)^1 / ((1 + speciesreference_1225951_input_109796 / k_reaction_1225951_species_109796) * (1 + speciesreference_1225951_input_29438 / k_reaction_1225951_species_29438))
   Reactome R-HSA-1225951, GO:0005085, DOID:162, PMID 15284455, PMID 16024644, PMID 15118125
   Based on the wild-type EGFR signaling, it is assumed that the guanine nucleotide exchange factor SOS1 interacts with phosphorylated EGFR mutants through the adaptor protein, GRB2. Upon formation of this complex, SOS1 activates RAS by promoting GDP release and GTP binding. Although this reaction has not been directly confirmed for EGFR cancer mutants, activation of RAF/MAP kinase cascade has been demonstrated, through detection of phosphorylated ERK1/2, in cells expressing EGFR L858R mutant (Sordella et al. 2004, Paez et al. 2004, Shimamura et al. 2005), EGFR E746_A750del mutant (Sordella et al. 2004, Shimamura et al. 2005), EGFR L747_P753delinsS mutant (Sordella et al. 2004) and EGFR E746_A750del;T790M double mutant (Shimamura et al. 2005).
33. EGFRvIII mutant binds chaperone proteins HSP90 and CDC37: CDC37 [cytosol] + EGFRvIII [plasma membrane] + HSP90 [cytosol] => EGFRvIII mutant:HSP90:CDC37 [plasma membrane]
   rate = k_forcat_reaction_1247999 * species_1225828 * species_1214162 * species_1221657
   Reactome R-HSA-1247999, DOID:162, PMID 12471035
   Association of EGFRvIII mutant with HSP90 chaperone protein and its co-chaperone CDC37 is necessary for the proper functioning of mutant EGFR.
34. Trans-autophosphorylation of activated ligand-responsive EGFR mutant dimers: 12 ATP [cytosol] + Active dimers of ligand-responsive EGFR mutants [plasma membrane] => 12 ADP [cytosol] + Ligand-responsive p-6Y-EGFR mutant dimers [plasma membrane]
   catalyst: Active dimers of ligand-responsive EGFR mutants [plasma membrane]
   rate = species_1220582 * 1 * k_forcat_reaction_1169421 * (speciesreference_1169421_input_113592 / k_reaction_1169421_species_113592)^12 * (speciesreference_1169421_input_1220582 / k_reaction_1169421_species_1220582)^1 / ((1 + speciesreference_1169421_input_113592 / k_reaction_1169421_species_113592 + (speciesreference_1169421_input_113592 / k_reaction_1169421_species_113592)^2 + (speciesreference_1169421_input_113592 / k_reaction_1169421_species_113592)^3 + (speciesreference_1169421_input_113592 / k_reaction_1169421_species_113592)^4 + (speciesreference_1169421_input_113592 / k_reaction_1169421_species_113592)^5 + (speciesreference_1169421_input_113592 / k_reaction_1169421_species_113592)^6 + (speciesreference_1169421_input_113592 / k_reaction_1169421_species_113592)^7 + (speciesreference_1169421_input_113592 / k_reaction_1169421_species_113592)^8 + (speciesreference_1169421_input_113592 / k_reaction_1169421_species_113592)^9 + (speciesreference_1169421_input_113592 / k_reaction_1169421_species_113592)^10 + (speciesreference_1169421_input_113592 / k_reaction_1169421_species_113592)^11 + (speciesreference_1169421_input_113592 / k_reaction_1169421_species_113592)^12) * (1 + speciesreference_1169421_input_1220582 / k_reaction_1169421_species_1220582))
   Reactome R-HSA-1169421, GO:0004713, EC 2.7.10.2, DOID:162, PMID 17349580, PMID 16777603, PMID 15284455, PMID 17177598
   The cytoplasmic domain of EGFR contains tyrosine, serine and threonine phosphorylation sites. Activation of ligand-responsive EGFR mutants through spontaneous or EGF-induced dimerization results in trans-autophosphorylation of 5 tyrosine residues (Y1016 i.e. Y992 in the mature protein, Y1092 i.e. Y1068 in the mature protein, Y1110 i.e. Y1086 in the mature protein,Y1172 i.e. Y1148 in the mature protein and Y1197 i.e. Y1173 in the mature protein), which enables constitutive receptor signaling as it provides specific binding sites for cytosolic target proteins involved in signal transduction (Zhang et al. 2006, Yun et al. 2007, Sordella et al. 2004, Lee et al. 2006). Tyrosine residue Y1069 i.e. Y1045 in the mature protein, involved in EGFR down-regulation, is usually phosphorylated in ligand-
35. SOS-mediated nucleotide exchange of RAS (mediated by GRB2:SOS1 in complex with p-EGFRvIII): p21 RAS:GDP [plasma membrane] + GTP [cytosol] => p21 RAS:GTP [plasma membrane] + GDP [cytosol]
   catalyst: p-5Y-EGFRvIII:GRB2:SOS1 [plasma membrane]
   rate = species_5637697 * 1 * k_forcat_reaction_5637806 * (speciesreference_5637806_input_109796 / k_reaction_5637806_species_109796)^1 * (speciesreference_5637806_input_29438 / k_reaction_5637806_species_29438)^1 / ((1 + speciesreference_5637806_input_109796 / k_reaction_5637806_species_109796) * (1 + speciesreference_5637806_input_29438 / k_reaction_5637806_species_29438))
   Reactome R-HSA-5637806, GO:0005085, DOID:162, PMID 8530489
   Based on the wild-type EGFR signaling, it is assumed that the guanine nucleotide exchange factor SOS1 interacts with phosphorylated EGFRvIII mutant through the adaptor protein, GRB2. Upon formation of this complex, SOS1 activates RAS by promoting GDP release and GTP binding. Although this reaction has not been directly confirmed for EGFRvIII cancer mutant, RAS-MAPK signaling cascade is activated in cells expressing EGFRvIII (Montgomery et al.1995).
36. Ligand-independent dimerization of EGFRvIII mutant: 2 EGFRvIII mutant:HSP90:CDC37 [plasma membrane] => EGFRvIII mutant dimer [plasma membrane]
   rate = k_forcat_reaction_1248002 * species_1248004^2
   Reactome R-HSA-1248002, DOID:162, PMID 11087732
   EGFRvIII mutant lacks the ligand binding domain and is therefore unable to bind EGFR ligands, but is able to dimerize spontaneously. Self-dimerization may be dependent on N-linked glycosylation.
37. EGFRvIII does not bind CBL: p-5Y-EGFRvIII mutant dimer [plasma membrane] + 2 CBL [cytosol] => (nothing)
   rate = k_forcat_reaction_5637794 * species_1248654 * species_112199^2
   Reactome R-HSA-5637794, DOID:162, PMID 16969069, PMID 17372273
   In EGFRvIII mutant, Y1069 (i.e. Y1045 in the mature protein) is not phosphorylated (Han et al. 2006, Grandal et al. 2007). Han et al. detected no CBL binding to EGFRvIII mutant (Han et al. 2006), while Grandal et al. detected very little binding, which they explained by indirect recruitment of CBL to EGFRvIII through GRB2 (Grandal et al. 2007).
38. Binding of SHC1 to p-6Y-EGFR mutants: Ligand-responsive p-6Y-EGFR mutant dimers [plasma membrane] + SHC1 [cytosol] => Ligand-responsive p-6Y-EGFR mutants:SHC1 [plasma membrane]
   rate = k_forcat_reaction_1225947 * species_1181062 * species_74680
   Reactome R-HSA-1225947, DOID:162, PMID 15284455, PMID 16187797, PMID 17372273, PMID 16969069, PMID 17712310, PMID 17646646
   SHC1 (Src homology 2 domain-containing transforming protein) is known to bind two phosphorylated tyrosine docking sites of EGFR: Y1148 and Y1173 (corresponding to Y1172 and Y1197 when counting from the first amino acid of EGFR precursor, before the cleavage of the 24-amino acid signal peptide at the N-terminus takes place). Phosphorylation of Y1173 tyrosine residue was directly demonstrated in the following EGFR cancer mutants: EGFR L858R mutant (Sordella et al. 2004, Greulich et al. 2005); EGFR G719S mutant (Greulich et al. 2005); EGFR L747_P753delinsS mutant (Sordella et al. 2004); EGFR L747_A750delinsP (Greulich et al. 2005); EGFRvIII mutant (Han et al. 2006, Grandal et al. 2007); EGFR D770_N771insNPG mutant (Greulich et al. 2005, Xu et al. 2007); EGFR N771_H773dup mutant (Xu et al. 200
39. EGF-induced dimerization of ligand-responsive EGFR mutants: 2 EGF:Ligand-responsive EGFR mutants:HSP90:CDC37 [plasma membrane] => EGF:Ligand-responsive EGFR mutants dimer [plasma membrane]
   rate = k_forcat_reaction_1220613 * species_1220578^2
   Reactome R-HSA-1220613, DOID:162, PMID 16777603, PMID 16187797, PMID 17349580, PMID 19560417
   Although ligand-responsive EGFR mutants dimerize spontaneously, dimerization is increased in the presence of EGF.
40. Binding of PI3K to complex of GRB2:GAB1 and ligand-responsive p-6Y-EGFR mutants: PIK3CA:PIK3R1 [cytosol] + Ligand-responsive p-6Y-EGFR mutants:GRB2:GAB1 [plasma membrane] => Ligand-responsive p-6Y-EGFR mutants:GRB2:GAB1:PI3K [plasma membrane]
   rate = k_forcat_reaction_1226012 * species_1806218 * species_1226015
   Reactome R-HSA-1226012, DOID:162, PMID 15284455
   EGFR cancer mutants are assumed to recruit the PI3K complex PIK3CA:PIK3R1 in a manner similar to wild-type EGFR.
41. Non-covalent tyrosine kinase inhibitors bind and inactivate sensitive ligand-responsive EGFR cancer mutants: Active dimers of ligand-responsive EGFR mutants [plasma membrane] + 2 Non-covalent EGFR tyrosine kinase inhibitors [cytosol] => Resistant ligand-responsive EGFR mutants [plasma membrane] + Sensitive ligand-responsive EGFR mutants:Non-covalent EGFR TKIs [plasma membrane]
   rate = k_forcat_reaction_1220610 * species_1220582 * species_1216523^2
   Reactome R-HSA-1220610, DOID:162, PMID 17349580, PMID 17177598
   Non-covalent (reversible) tyrosine kinase inhibitors (TKIs), erlotinib, gefitinib, lapatinib and vandetanib, selectively inhibit EGFR-stimulated tumor cell growth by blocking EGFR mutant autophosphorylation through competitive inhibition of ATP binding to the kinase domain. A number of EGFR kinase domain mutants and extracellular domain point mutants show increased senistivity to non-covalent TKIs compared with the wild-type EGFR. EGFR kinase domain mutants may be resistant to non-covalent TKIs due to primary or secondary mutations in the kinase domain that increase the affinity of the kinase domain for ATP, such as small insertions within exon 20, and substituion of threonine 790 with methionine (T790M).
42. Conversion of PIP2 to PIP3 by PI3K bound to ligand-responsive p-6Y-EGFR mutants: ATP [cytosol] + PI(4,5)P2 [plasma membrane] => PI(3,4,5)P3 [plasma membrane] + ADP [cytosol]
   catalyst: Ligand-responsive p-6Y-EGFR mutants:GRB2:GAB1:PI3K [plasma membrane]
   rate = species_1226013 * 1 * k_forcat_reaction_1226014 * (speciesreference_1226014_input_113592 / k_reaction_1226014_species_113592)^1 * (speciesreference_1226014_input_179856 / k_reaction_1226014_species_179856)^1 / ((1 + speciesreference_1226014_input_113592 / k_reaction_1226014_species_113592) * (1 + speciesreference_1226014_input_179856 / k_reaction_1226014_species_179856))
   Reactome R-HSA-1226014, GO:0046934, EC 2.7.1.153, DOID:162, PMID 15284455, PMID 16024644, PMID 17712310, PMID 16187797, PMID 17177598, PMID 15118125
   The kinase activity of PI3K mediates the phosphorylation of PIP2 to form PIP3. It is assumed that EGFR cancer mutants induce PI3K/AKT signaling in a manner similar to wild-type EGFR. Phosphorylation of AKT on serine residue S473, and therby activation of PI3K/AKT signaling cascade, has been directly demonstrated in cells expressing the following EGFR cancer mutants: EGFR L858R mutant (Sordella et al. 2004, Paez et al. 2004, Greulich et al. 2005, Shimamura et al. 2005); EGFR G719S mutant (Greulich et al. 2005); EGFR E746_A750del mutant (Sordella et al. 2004, Shimamura et al. 2005); EGFR L747_P753insS mutant (Sordella et al. 2004); EGFR L747_A750delinsP mutant (Greulich et al. 2005); EGFR L861Q mutant (Lee et al. 2006); EGFR D770_N771insNPG mutant (Greulich et al. 2005, Xu et al. 2007); EGFR

Rules and equations
- d(get_time)/dt = 1
- d(avg_species_1220585)/dt = (species_1220585 - avg_species_1220585) / (get_time + 1e-06)
- d(avg_species_179849)/dt = (species_179849 - avg_species_179849) / (get_time + 1e-06)
- d(avg_species_5637698)/dt = (species_5637698 - avg_species_5637698) / (get_time + 1e-06)
- d(avg_species_1248654)/dt = (species_1248654 - avg_species_1248654) / (get_time + 1e-06)
- d(avg_species_1181062)/dt = (species_1181062 - avg_species_1181062) / (get_time + 1e-06)
- d(avg_species_1247845)/dt = (species_1247845 - avg_species_1247845) / (get_time + 1e-06)
- d(avg_species_1500847)/dt = (species_1500847 - avg_species_1500847) / (get_time + 1e-06)
- d(avg_species_1500849)/dt = (species_1500849 - avg_species_1500849) / (get_time + 1e-06)
- d(avg_species_109783)/dt = (species_109783 - avg_species_109783) / (get_time + 1e-06)
- d(avg_species_1217511)/dt = (species_1217511 - avg_species_1217511) / (get_time + 1e-06)
- d(avg_species_1247846)/dt = (species_1247846 - avg_species_1247846) / (get_time + 1e-06)
- d(avg_species_9624420)/dt = (species_9624420 - avg_species_9624420) / (get_time + 1e-06)
- d(avg_species_179856)/dt = (species_179856 - avg_species_179856) / (get_time + 1e-06)
- d(avg_species_179863)/dt = (species_179863 - avg_species_179863) / (get_time + 1e-06)
- d(avg_species_1216522)/dt = (species_1216522 - avg_species_1216522) / (get_time + 1e-06)
- d(avg_species_1225858)/dt = (species_1225858 - avg_species_1225858) / (get_time + 1e-06)
- d(avg_species_167679)/dt = (species_167679 - avg_species_167679) / (get_time + 1e-06)
- d(avg_species_29370)/dt = (species_29370 - avg_species_29370) / (get_time + 1e-06)
- d(avg_species_1225854)/dt = (species_1225854 - avg_species_1225854) / (get_time + 1e-06)
- d(avg_species_1220587)/dt = (species_1220587 - avg_species_1220587) / (get_time + 1e-06)
- d(avg_species_167682)/dt = (species_167682 - avg_species_167682) / (get_time + 1e-06)
- d(avg_species_1220578)/dt = (species_1220578 - avg_species_1220578) / (get_time + 1e-06)
- d(avg_species_1218825)/dt = (species_1218825 - avg_species_1218825) / (get_time + 1e-06)
- d(avg_species_29420)/dt = (species_29420 - avg_species_29420) / (get_time + 1e-06)
- d(avg_species_1225857)/dt = (species_1225857 - avg_species_1225857) / (get_time + 1e-06)
- d(avg_species_5637701)/dt = (species_5637701 - avg_species_5637701) / (get_time + 1e-06)
- d(avg_species_5637693)/dt = (species_5637693 - avg_species_5637693) / (get_time + 1e-06)
- d(avg_species_5637697)/dt = (species_5637697 - avg_species_5637697) / (get_time + 1e-06)
- d(avg_species_113595)/dt = (species_113595 - avg_species_113595) / (get_time + 1e-06)
- d(avg_species_1218829)/dt = (species_1218829 - avg_species_1218829) / (get_time + 1e-06)
- d(avg_species_5637703)/dt = (species_5637703 - avg_species_5637703) / (get_time + 1e-06)
- d(avg_species_1220579)/dt = (species_1220579 - avg_species_1220579) / (get_time + 1e-06)
- d(avg_species_1806218)/dt = (species_1806218 - avg_species_1806218) / (get_time + 1e-06)
- d(avg_species_1226015)/dt = (species_1226015 - avg_species_1226015) / (get_time + 1e-06)
- d(avg_species_1225859)/dt = (species_1225859 - avg_species_1225859) / (get_time + 1e-06)
- d(avg_species_113592)/dt = (species_113592 - avg_species_113592) / (get_time + 1e-06)
- d(avg_species_179838)/dt = (species_179838 - avg_species_179838) / (get_time + 1e-06)
- d(avg_species_5637704)/dt = (species_5637704 - avg_species_5637704) / (get_time + 1e-06)
- d(avg_species_29438)/dt = (species_29438 - avg_species_29438) / (get_time + 1e-06)
- d(avg_species_1225855)/dt = (species_1225855 - avg_species_1225855) / (get_time + 1e-06)
- d(avg_species_1248673)/dt = (species_1248673 - avg_species_1248673) / (get_time + 1e-06)
- d(avg_species_1216523)/dt = (species_1216523 - avg_species_1216523) / (get_time + 1e-06)
- d(avg_species_112199)/dt = (species_112199 - avg_species_112199) / (get_time + 1e-06)
- d(avg_species_1248004)/dt = (species_1248004 - avg_species_1248004) / (get_time + 1e-06)
- d(avg_species_74680)/dt = (species_74680 - avg_species_74680) / (get_time + 1e-06)
- d(avg_species_109796)/dt = (species_109796 - avg_species_109796) / (get_time + 1e-06)
- d(avg_species_1220582)/dt = (species_1220582 - avg_species_1220582) / (get_time + 1e-06)
- d(avg_species_1221657)/dt = (species_1221657 - avg_species_1221657) / (get_time + 1e-06)
- d(avg_species_1226013)/dt = (species_1226013 - avg_species_1226013) / (get_time + 1e-06)
- d(avg_species_1225828)/dt = (species_1225828 - avg_species_1225828) / (get_time + 1e-06)
- d(avg_species_1225979)/dt = (species_1225979 - avg_species_1225979) / (get_time + 1e-06)
- d(avg_species_1248010)/dt = (species_1248010 - avg_species_1248010) / (get_time + 1e-06)
- d(avg_species_109797)/dt = (species_109797 - avg_species_109797) / (get_time + 1e-06)
- d(avg_species_179837)/dt = (species_179837 - avg_species_179837) / (get_time + 1e-06)
- d(avg_species_1225856)/dt = (species_1225856 - avg_species_1225856) / (get_time + 1e-06)
- d(avg_species_1214162)/dt = (species_1214162 - avg_species_1214162) / (get_time + 1e-06)
- d(avg_species_5637694)/dt = (species_5637694 - avg_species_5637694) / (get_time + 1e-06)
- d(avg_species_1182966)/dt = (species_1182966 - avg_species_1182966) / (get_time + 1e-06)
- d(avg_species_1248675)/dt = (species_1248675 - avg_species_1248675) / (get_time + 1e-06)
- d(avg_species_5637706)/dt = (species_5637706 - avg_species_5637706) / (get_time + 1e-06)

Parameters
k_forcat_reaction_1225960 = 1; k_reaction_1225960_species_113592 = 1; k_reaction_1225960_species_1225855 = 1; k_forcat_reaction_1225950 = 1; k_forcat_reaction_5638137 = 1; k_forcat_reaction_1248677 = 1; k_forcat_reaction_1225949 = 1; k_forcat_reaction_1220611 = 1; k_forcat_reaction_1225978 = 1; k_forcat_reaction_5637766 = 1; k_forcat_reaction_5637800 = 1; k_forcat_reaction_1220614 = 1
k_forcat_reaction_5637795 = 1; k_reaction_5637795_species_113592 = 1; k_reaction_5637795_species_5637698 = 1; k_forcat_reaction_1225952 = 1; k_reaction_1225952_species_113592 = 1; k_reaction_1225952_species_1225858 = 1; k_forcat_reaction_5637808 = 1; k_reaction_5637808_species_109796 = 1; k_reaction_5637808_species_29438 = 1; k_forcat_reaction_1218833 = 1; k_forcat_reaction_5637801 = 1; k_reaction_5637801_species_113592 = 1
k_reaction_5637801_species_179856 = 1; k_forcat_reaction_1226016 = 1; k_forcat_reaction_5637796 = 1; k_reaction_5637796_species_113592 = 1; k_reaction_5637796_species_5637701 = 1; k_forcat_reaction_1247841 = 1; k_forcat_reaction_1248655 = 1; k_reaction_1248655_species_113592 = 1; k_reaction_1248655_species_1248010 = 1; k_forcat_reaction_5637770 = 1; k_forcat_reaction_1247844 = 1; k_reaction_1247844_species_1247845 = 1
k_reaction_1247844_species_113592 = 1; k_forcat_reaction_1247842 = 1; k_inhibitor_modifierspeciesreference_1225956_negativeregulator_1225855 = 1; k_forcat_reaction_1225956 = 1; k_reaction_1225956_species_113595 = 1; k_reaction_1225956_species_1225857 = 1; k_forcat_reaction_5637798 = 1; k_forcat_reaction_1220612 = 1; k_forcat_reaction_1225957 = 1; k_reaction_1225957_species_109796 = 1; k_reaction_1225957_species_29438 = 1; k_forcat_reaction_5637764 = 1
k_forcat_reaction_1218824 = 1; k_forcat_reaction_1225961 = 1; k_forcat_reaction_5637792 = 1; k_forcat_reaction_5637765 = 1; k_forcat_reaction_1225951 = 1; k_reaction_1225951_species_109796 = 1; k_reaction_1225951_species_29438 = 1; k_forcat_reaction_1247999 = 1; k_forcat_reaction_1169421 = 1; k_reaction_1169421_species_113592 = 1; k_reaction_1169421_species_1220582 = 1; k_forcat_reaction_5637806 = 1
k_reaction_5637806_species_109796 = 1; k_reaction_5637806_species_29438 = 1; k_forcat_reaction_1248002 = 1; k_forcat_reaction_5637794 = 1; k_forcat_reaction_1225947 = 1; k_forcat_reaction_1220613 = 1; k_forcat_reaction_1226012 = 1; k_forcat_reaction_1220610 = 1; k_forcat_reaction_1226014 = 1; k_reaction_1226014_species_113592 = 1; k_reaction_1226014_species_179856 = 1; get_time (Auxiliary variable used in place of time due to naming restrictions) = 0
avg_species_1220585 (Average of species_1220585) = 0; avg_species_179849 (Average of species_179849) = 0; avg_species_5637698 (Average of species_5637698) = 0; avg_species_1248654 (Average of species_1248654) = 0; avg_species_1181062 (Average of species_1181062) = 0; avg_species_1247845 (Average of species_1247845) = 0; avg_species_1500847 (Average of species_1500847) = 0; avg_species_1500849 (Average of species_1500849) = 0; avg_species_109783 (Average of species_109783) = 0; avg_species_1217511 (Average of species_1217511) = 0; avg_species_1247846 (Average of species_1247846) = 0; avg_species_9624420 (Average of species_9624420) = 0
avg_species_179856 (Average of species_179856) = 0; avg_species_179863 (Average of species_179863) = 0; avg_species_1216522 (Average of species_1216522) = 0; avg_species_1225858 (Average of species_1225858) = 0; avg_species_167679 (Average of species_167679) = 0; avg_species_29370 (Average of species_29370) = 0; avg_species_1225854 (Average of species_1225854) = 0; avg_species_1220587 (Average of species_1220587) = 0; avg_species_167682 (Average of species_167682) = 0; avg_species_1220578 (Average of species_1220578) = 0; avg_species_1218825 (Average of species_1218825) = 0; avg_species_29420 (Average of species_29420) = 0
avg_species_1225857 (Average of species_1225857) = 0; avg_species_5637701 (Average of species_5637701) = 0; avg_species_5637693 (Average of species_5637693) = 0; avg_species_5637697 (Average of species_5637697) = 0; avg_species_113595 (Average of species_113595) = 0; avg_species_1218829 (Average of species_1218829) = 0; avg_species_5637703 (Average of species_5637703) = 0; avg_species_1220579 (Average of species_1220579) = 0; avg_species_1806218 (Average of species_1806218) = 0; avg_species_1226015 (Average of species_1226015) = 0; avg_species_1225859 (Average of species_1225859) = 0; avg_species_113592 (Average of species_113592) = 0
avg_species_179838 (Average of species_179838) = 0; avg_species_5637704 (Average of species_5637704) = 0; avg_species_29438 (Average of species_29438) = 0; avg_species_1225855 (Average of species_1225855) = 0; avg_species_1248673 (Average of species_1248673) = 0; avg_species_1216523 (Average of species_1216523) = 0; avg_species_112199 (Average of species_112199) = 0; avg_species_1248004 (Average of species_1248004) = 0; avg_species_74680 (Average of species_74680) = 0; avg_species_109796 (Average of species_109796) = 0; avg_species_1220582 (Average of species_1220582) = 0; avg_species_1221657 (Average of species_1221657) = 0
avg_species_1226013 (Average of species_1226013) = 0; avg_species_1225828 (Average of species_1225828) = 0; avg_species_1225979 (Average of species_1225979) = 0; avg_species_1248010 (Average of species_1248010) = 0; avg_species_109797 (Average of species_109797) = 0; avg_species_179837 (Average of species_179837) = 0; avg_species_1225856 (Average of species_1225856) = 0; avg_species_1214162 (Average of species_1214162) = 0; avg_species_5637694 (Average of species_5637694) = 0; avg_species_1182966 (Average of species_1182966) = 0; avg_species_1248675 (Average of species_1248675) = 0; avg_species_5637706 (Average of species_5637706) = 0